Target: MMP11
Class: enzyme
Family: M10: Matrix metallopeptidase
Genes: human MMP11; mouse Mmp11; rat Mmp11

Ligands:
1. compound 10 [PMID: 18790648] (inhibitor, inhibition, selective; pKi 6.6; human; PMID 18790648)